Organism: Mus musculus

Receptors in cell-cell communication lists:
1. Selp (P-selectin): listed by OmniPath ligrecextra; stimulation; PMID 9129046, 20351695
2. Siglec10: listed by OmniPath ligrecextra; PMID 31367043, 19264983

Ligand: Cd24
Protein name: Signal transducer CD24